Ortholog: tubulin beta
KEGG ortholog K07375
Symbol: TUBB

[Pathways]
  Phagosome (map04145)
  IgSF CAM signaling (map04517)
  Gap junction (map04540)
  Motor proteins (map04814)
  map04900 (map04900)
  Alzheimer disease (map05010)
  Parkinson disease (map05012)
  Amyotrophic lateral sclerosis (map05014)
  Huntington disease (map05016)
  Prion disease (map05020)
  Pathways of neurodegeneration - multiple diseases (map05022)
  Pathogenic Escherichia coli infection (map05130)
  Salmonella infection (map05132)

[Diseases]
  Hypomyelinating leukodystrophy (H00679)
  Primary dystonia (H00831)
  Leber congenital amaurosis (H00837)
  Congenital fibrosis of the extraocular muscles (H00838)
  Congenital symmetric circumferential skin creases (H01579)
  Macrothrombocytopenia (H01740)
  Complex cortical dysplasia with other brain malformations (H01881)
  Oocyte/zygote/embryo maturation arrest (H01897)
  Congenital facial palsy with ptosis and velopharyngeal dysfunction (H02594)

[Functional classification]
  KEGG Orthology (KO) > Brite Hierarchies > Protein families: genetic information processing > Chromosome and associated proteins
  KEGG Orthology (KO) > Brite Hierarchies > Protein families: signaling and cellular processes > Cytoskeleton proteins
  KEGG Orthology (KO) > Brite Hierarchies > Protein families: signaling and cellular processes > Exosome
  Chromosome and associated proteins > Eukaryotic type > Centrosome formation proteins > Microtubules and associated factors > Other tubulins
  Cytoskeleton proteins > Eukaryotic cytoskeleton proteins > Microtubules > Tubulins
  Exosome > Exosomal proteins > Exosomal proteins of other body fluids (saliva and urine)
  Exosome > Exosomal proteins > Exosomal proteins of colorectal cancer cells
  Exosome > Exosomal proteins > Exosomal proteins of bladder cancer cells

[Genes in model organisms]
  Homo sapiens (human): TUBB3, TUBB4A, TUBB4B, 124908013, 124908015, 124908041, TUBB, TUBB8B, TUBB8, TUBB2B, TUBB2A, TUBB1, TUBB6
  Mus musculus (house mouse): Tubb2a, Tubb3, Tubb4a, Tubb5, Tubb4b, Tubb1, Tubb6, Tubb2b
  Drosophila melanogaster (fruit fly): betaTub65B, betaTub60D, betaTub97EF, betaTub56D, betaTub85D
  Caenorhabditis elegans (nematode): tbb-4, tbb-2, ben-1, tbb-1, tbb-6, mec-7
  Saccharomyces cerevisiae (budding yeast): TUB2
  Arabidopsis thaliana (thale cress): TUB5, TUB1, TUB7, TUB9, TUB6, TUB8, TUB4, TUB2, TUB3
  Rattus norvegicus (rat): Tubb3, Tubb2b, Tubb4a, Tubb5, Tubb4b, Tubb6, Tubb2a, Tubb1
  Danio rerio (zebrafish): zgc:65894, tubb4bb, tubb5, tubb4ba, tubb6, tubb2, tubb1, tubb2b, zgc:123292, tubb4bl
  Schizosaccharomyces pombe (fission yeast): nda3
  Oryza sativa japonica (Japanese rice): OSTB-34, OSTB-16, OsJ_05524, TUB2, OsTUB8, pTUB22, OsTUB6, OsJ_22330

[Cross-references]
  GO: 0005874

[References]
  Tischfield MA et al. Human TUBB3 mutations perturb microtubule dynamics, kinesin interactions, and axon guidance. Cell 140:74-87 (2010) doi:10.1016/j.cell.2009.12.011
  Jaglin XH et al. Mutations in the beta-tubulin gene TUBB2B result in asymmetrical polymicrogyria. Nat Genet 41:746-52 (2009) doi:10.1038/ng.380
  Crabtree DV et al. Tubulins in the primate retina: evidence that xanthophylls may be endogenous ligands for the paclitaxel-binding site. Bioorg Med Chem 9:1967-76 (2001) doi:10.1016/s0968-0896(01)00103-1
